MNXR148943: trans dodec-2-enoyl-[acp] reductase

Reaction: NADH (MNXM10) + H(+) (MNXM1) + O-(S-2E-dodecenoylpantetheine-4'-phosphoryl)-L-serine residue (MNXM728709) = dodecanoyl-pantetheine-4-phosphoryl-serine residue (MNXM726233) + NAD(+) (MNXM8)
Mass and charge balanced.
Compounds:
- NADH (MNXM10; chebi:57945), C21H27N7O14P2, charge -2, SMILES NC(=O)C1=CN([C@@H]2O[C@H](COP(=O)([O-])OP(=O)([O-])OC[C@H]3O[C@@H](N4C=NC5=C4N=CN=C5N)[C@H](O)[C@@H]3O)[C@@H](O)[C@H]2O)C=CC1
- H(+) (MNXM1; mnx:PROTON), H, charge 1, SMILES [H+]
- O-(S-2E-dodecenoylpantetheine-4'-phosphoryl)-L-serine residue (MNXM728709; chebi:78472), C26H45N3O9PS*2, charge -1, SMILES [*]N[C@@H](COP(=O)([O-])OCC(C)(C)[C@@H](O)C(=O)NCCC(=O)NCCSC(=O)/C=C/CCCCCCCCC)C([*])=O
- dodecanoyl-pantetheine-4-phosphoryl-serine residue (MNXM726233; chebi:65264), C26H47N3O9PS*2, charge -1, SMILES [*]N[C@@H](COP(=O)([O-])OCC(C)(C)[C@@H](O)C(=O)NCCC(=O)NCCSC(=O)CCCCCCCCCCC)C([*])=O
- NAD(+) (MNXM8; chebi:57540), C21H26N7O14P2, charge -1, SMILES NC(=O)C1=CC=C[N+]([C@@H]2O[C@H](COP(=O)([O-])OP(=O)([O-])OC[C@H]3O[C@@H](N4C=NC5=C4N=CN=C5N)[C@H](O)[C@@H]3O)[C@@H](O)[C@H]2O)=C1
EC numbers: 1.3.1.9 (enoyl-[acyl-carrier-protein] reductase (NADH))

The same reaction in each source database:
- MetaCyc RXN-9661 (trans dodec-2-enoyl-[acp] reductase): a dodecanoyl-[acp] + NAD+ <= a (2E)-dodec-2-enoyl-[acp] + NADH + H+
